BCAT2: innate immunity interactions
Curated in InnateDB. Organism: Homo sapiens.

- APP interacts with BCAT2 (physical association). protein array, PMID 21832049